A compound

Properties:
Formula: C18H22O
Exact mass: 254.1671
Mol weight: 254.37

Name of this compound: 3-Deoxyestrone
KEGG compound C14972
Also called: Adopron; Estra-1,3,5(10)-trien-17-one

Cross-references:
CAS: 53-45-2
PubChem: 17395970
ChEBI: 79496
NIKKAJI: J79.401E
